intermediate-methylzymosterol-I (cpd15212) in ModelSEED biochemistry

formula C29H45O3, charge -1, mass 441.0

Synonyms: 4-Methylzymosterol intermediate 1

BiGG 4mzym_int1

Formed in:
- 3 NADPH + 3 O2 + 2 H+ + 4,4-dimethylzymosterol <=> 4 H2O + 3 NADP + intermediate-methylzymosterol-I (rxn09622)
- 3 O2 + 4,4-dimethylzymosterol <=> intermediate-methylzymosterol-I (rxn12912)
Consumed in:
- NAD + intermediate-methylzymosterol-I <=> NADH + CO2 + intermediate-methylzymosterol-II (rxn09626)
- intermediate-methylzymosterol-I <=> CO2 + H+ + intermediate-methylzymosterol-II (rxn12914)